Protein: HOXB9 (homeobox B9)
Species: Homo sapiens
Database: PhosphoSitePlus regulatory sites
Protein type: DNA-binding
UniProt: P17482

Modified sites with a known effect (1):
- K27 acetylation: SEDAPPAkFPSGQYA | domain Hox9_act | process: carcinogenesis, inhibited; cell growth, inhibited; cell motility, inhibited; transcription, inhibited | PMID 27613418
